Organism: Homo sapiens
Source: Vesiclepedia, tissue

Members (2):
- CD63, HSPA4

Category: Adipose tissue-derived stem cells